A biochemical reaction

Equation
Leukotriene E4 + Oxygen + NADPH + H+ <=> 20-Hydroxyleukotriene E4 + NADP+ + H2O

Compounds
* H2O (C00001, H2O)
* NADPH (C00005, C21H30N7O17P3)
* NADP+ (C00006, C21H29N7O17P3)
* Oxygen (C00007, O2)
* H+ (C00080, H)
* 20-Hydroxyleukotriene E4 (C03577, C23H37NO6S)
* Leukotriene E4 (C05952, C23H37NO5S)

Substrate-product pairs
* NADPH / NADP+ (RC00001)
* 20-Hydroxyleukotriene E4 / Leukotriene E4 (RC00797)

Pathways
* Arachidonic acid metabolism (map00590)

Name of this reaction: (7E,9E,11Z,14Z)-(5S,6R)-6-(cystein-S-yl)-5-hydroxyicosa-7,9,11,14-tetraenoate,NADPH:oxygen oxidoreductase (20-hydroxylating)
KEGG reaction R04256

Enzymes
* leukotriene-E4 20-monooxygenase (EC 1.14.13.34)

Cross-references
* RHEA: 24123
